# AKR/ZDHHC17
Organism: Homo sapiens
Source: UniProt family, subfamily

Members (2):
ZDHHC13, ZDHHC17